Possible Homo sapiens genes, matched automatically to the figure's text: MUC1, LTF, MSX1, MSX2, CTNNB1

Caption: In normal pregnancy, MSX1 and MSX2 act to repress WNT and β-catenin signaling and inhibit FGF synthesis in the uterine stroma, thereby suppressing stromal-epithelial cross-talk. In the absence of MSX1 and MSX2, FGFs are induced, activating the epithelial FGFR-ERK1/2 pathway, and promoting epithelial proliferation. Activated ERK1/2 then phosphorylates epithelial ESR1. This triggers transcriptional activation of ESR1 and expression of its target genes, such as Muc-1, which prevent the functional transformation of the luminal epithelium to receptive state, blocking embryo implantation.
Paper: Msx Homeobox Genes Critically Regulate Embryo Implantation by Controlling Paracrine Signaling between Uterine Stroma and Epithelium. Shanmugasundaram Nallasamy, et al. PLoS Genet. 2012 Feb;8(2):e1002500. PMC3285581, F7
Pathway figure: Msx Homeobox Genes Critically Regulate Embryo Implantation by Controlling Paracrine Signaling between Uterine Stroma and Epithelium
